Tat proofreading chaperone DmsD (dmsD, b1591, UniProt P69853)

Organism: Escherichia coli K-12 MG1655
General function: chaperone-mediated protein folding
Specific function: Required for biogenesis/assembly of DMSO reductase, but not for the interaction of the DmsA signal peptide with the Tat system. May be part of a chaperone cascade complex that facilitates a folding-maturation pathway for the substrate protein.

Gene Ontology
Function: chaperone-mediated protein folding; cytoplasm; extrinsic component of cytoplasmic side of plasma membrane; signal sequence binding